Cytosolic sequestration of spatacsin by Protein Kinase A and 14-3-3 proteins.
Source: Biofactoid, through Pathway Commons. Organism: Homo sapiens.
Genes (2): SPG11, YWHAQ
Pathway Commons derived these pairs by rule from the database's reactions. Any PMIDs belong to those reactions, and may not test the pair.

Relations between its molecules:
SPG11 interacts with YWHAQ [PMID 36096339].